GPSM3
Type: protein
Organism: Homo sapiens
Identifier: Q9Y4H4
Protein name: G protein-signaling modulator 3

Targets:
1. GPSM3 down-regulates the activity of GNAI1 by binding. PMID 22843681
2. GPSM3 destabilizes GNB1 by binding. PMID 22843681